MNXR176784: RXN-3941.c

Reaction: H(+) + (indol-3-yl)acetate + O2 = 1H-Indole-3-acetic acid, 2,3-dihydro-3-hydroxy-2-oxo-
Mass and charge balanced.

The same reaction in each source database:
- ModelSEED rxn23879 (RXN-3941.c): O2 + Indoleacetate = 3-OH-2-oxindole-3-acetate
